MNXR201595: reaction in the MetaNetX namespace

Reaction: a 6-(N-acetyl-alpha-D-glucosaminyl)-1-(1,2-diacyl-sn-glycero-3-phospho)-1D-myo-inositol (MNXM741477) [side 1] = a 6-(N-acetyl-alpha-D-glucosaminyl)-1-(1,2-diacyl-sn-glycero-3-phospho)-1D-myo-inositol (MNXM741477) [side 2]
Mass and charge balanced. Transport between compartments.
Compounds:
- a 6-(N-acetyl-alpha-D-glucosaminyl)-1-(1,2-diacyl-sn-glycero-3-phospho)-1D-myo-inositol (MNXM741477; chebi:57265), C19H29NO18P*2, charge -1, SMILES [*]C(=O)OC[C@H](COP(=O)([O-])O[C@@H]1[C@H](O)[C@H](O)[C@@H](O)[C@H](O)[C@H]1O[C@H]1O[C@H](CO)[C@@H](O)[C@H](O)[C@H]1NC(C)=O)OC([*])=O

The same reaction in each source database:
- Rhea 71503: a 6-(N-acetyl-alpha-D-glucosaminyl)-1-(1,2-diacyl-sn-glycero-3-phospho)-1D-myo-inositol(in) = a 6-(N-acetyl-alpha-D-glucosaminyl)-1-(1,2-diacyl-sn-glycero-3-phospho)-1D-myo-inositol(out)
